Schematic diagram of the plant sterol biosynthetic pathway
A New Insight into Application for Barley Chromosome Addition Lines of Common Wheat: Achievement of Stigmasterol Accumulation. Jianwei Tang, et al. Plant Physiol. 2011 Nov;157(3):1555-1567. PMC3252158, F1

Schematic diagram of the plant sterol biosynthetic pathway. The plant sterol biosynthetic pathway is shown referencing the KEGG pathway database (http://www.kegg.jp/kegg/pathway.html), , and Morikawa et al. (2006a). The nomenclature used in Arabidopsis referencing the KEGG pathway database was adopted. The genes encoding enzymes analyzed are numbered. FPP, Farnesyl diphosphate; GPP, geranyl diphosphate; MAV, mevalonate; MEP, 2-C-methyl-d-erythritol 4-phosphate.

Text mining of the figure suggests these Homo sapiens genes: FES, TFCP2, KLHL2
